Automatic matches of the figure's words to Homo sapiens gene names (unchecked): TLR2, TLR1, TLR5, TLR6, TLR4, TLR3, TLR9, TLR7, MYD88, TIRAP, IRAK4, IRAK2, TRAF6, TRAF3, IRF3, IRF7

Caption: Toll-like receptors (TLRs) and TLR-mediated signaling pathway. TLR3, TLR4, TLR5, TLR7, and TLR9 form homodimers to deliver their signal after interacting with their specific ligands. TLR1 and TLR6 recognize their ligands as heterodimers with TLR2. TLR3, TLR7/8, and TLR9 are intracellular TLRs and are involved in the recognition of nucleic acids. TLRs, except for TLR3, deliver a signal through myeloid differentiation protein 88 (MyD88) pathway to activate nuclear factor-κB (NF-κB). TLR3 and TLR4 can signal through TIR domain-containing adaptor inducing IFN-β (TRIF) pathway to activate type I interferon (IFN) response. IRF: interferon regulatory factors; TRAF: tumor necrosis factor receptor-associated factor; IRAK: interleukin-1 receptor-associated kinase; TRAM: TRIF-related adaptor molecule; TIRAP: Toll-IL-1R domain-containing adapter protein.
Paper: Promising Targets for Cancer Immunotherapy: TLRs, RLRs, and STING-Mediated Innate Immune Pathways. Kai Li, et al. Int J Mol Sci. 2017 Feb;18(2):404. PMC5343938, F1
Pathway figure: Toll-like receptors (TLRs) and TLR-mediated signaling pathway
